MGST2 (Homo sapiens): relations recorded in Comparative Toxicogenomics Database
This database curates links between chemicals and genes. Its gene-to-gene pairs are inferred by rule, often only because both genes are linked to the same chemical, so the cited papers may not show a direct effect.

MGST2 has its expression controlled by INS [PMID 28628672]; NOG [PMID 27188386].
MGST2 is affected by 1-naphthyl isothiocyanate [PMID 27344345]; 17beta-estradiol [PMID 19167446]; 2,3,7,8-tetrachlorodibenzodioxine [PMID 15056799, 20106945, 21632981]; 2-methylcholine [PMID 21179406]; 3,3',4,4',5-pentachlorobiphenyl [PMID 23146750]; 3-isobutyl-1-methyl-7H-xanthine [PMID 28628672]; 3-methylcholanthrene [PMID 20348232]; 4,4'-sulfonyldiphenol [PMID 28628672]; 5-aza-2'-deoxycytidine [PMID 23300844]; N(alpha)-methyl-L-tryptophan [PMID 31054353]; N-methyl-N'-nitro-N-nitrosoguanidine [PMID 12634122]; aflatoxin B1 [PMID 30157460]; all-trans-retinoic acid [PMID 33167477]; azaspiracid [PMID 28939011]; benzo[a]pyrene [PMID 16545412, 20127859, 20713471, 25908611, 26238291, 27901495 and 1 more]; bilirubin IXalpha [PMID 20196124]; bis(2-ethylhexyl) phthalate [PMID 31163220]; bisphenol A [PMID 21786754, 30903817]; chenodeoxycholic acid [PMID 32152650, 33819548]; cisplatin [PMID 23300844, 27392435]; copper(II) sulfate [PMID 19549813]; cyclosporin A [PMID 20106945, 25562108, 32152650, 33819548]; deoxycholic acid [PMID 32152650, 33819548]; dexamethasone [PMID 28628672]; diuron [PMID 35967413].
MGST2 is affected by dorsomorphin [PMID 27188386]; entinostat [PMID 26272509, 27188386]; ethylparaben [PMID 37690743]; glycochenodeoxycholic acid [PMID 32152650, 33819548]; glycocholic acid [PMID 32152650, 33819548]; glycodeoxycholic acid [PMID 32152650, 33819548]; hydrogen peroxide [PMID 18951874]; indirubin [PMID 15056799]; indometacin [PMID 28628672]; ivermectin [PMID 32959892]; ketoconazole [PMID 36621641]; methyl methanesulfonate [PMID 23649840]; nefazodone [PMID 32152650, 33819548]; paracetamol [PMID 21420995, 29067470, 33819548]; perfluorononanoic acid [PMID 32588087]; phenobarbital [PMID 19159669]; phenylmercury acetate [PMID 26272509, 27188386]; potassium chromate [PMID 22714537]; pyrrolizidine alkaloid [PMID 26100227]; quercetin [PMID 21632981]; silicon dioxide [PMID 25895662]; sunitinib [PMID 31533062]; temozolomide [PMID 31758290]; theophylline [PMID 18951874]; trichostatin A [PMID 24935251].
MGST2 is affected by valproic acid [PMID 23179753, 24935251, 28001369].
MGST2 is in a complex with AHR.